Curated chemical-gene interactions, Comparative Toxicogenomics Database
Organism: Rattus norvegicus

Interactions in context:
- the compound inhibits the reaction [SLC22A3 protein results in increased uptake of 1-Methyl-4-phenylpyridinium] (PMID 12411423)

Compound: disprocynium 24 (MeSH C103851)
